Regulated entity: TSPAN15
Type: protein
Organism: Homo sapiens
Identifier: O95858
Protein name: Tetraspanin-15

Curated causal relations that act on it:
- F2RL1 (Proteinase-activated receptor 2) represses the expression of TSPAN15 by transcriptional regulation (indirect).
  Evidence (PMID 21072196; Homo sapiens): PAR-2 activation up-regulated four genes more than 5 fold (DUSP6, WWOX, AREG, SERPINB2) and down-regulated another six genes more than 3 fold (TXNIP, RARG, ITGB4, CTSD, MSC and TM4SF15).